# Emerin complex 25

Organism: Homo sapiens
Source: CORUM
Purification: affinity chromatography technology; molecular sieving; ion exchange chromatography
Reference: PMID 17620012

Complexes are named on the basis of their S300 elution fraction number. Subunits 5-16 were identified via LCMS/MS analysis.

Subunits (16):
- ACTB (actin beta): Actin, cytoplasmic 1
- BANF1 (barrier to autointegration nuclear assembly factor 1): Barrier-to-autointegration factor
- BCCIP (BRCA2 and CDKN1A interacting protein): BRCA2 and CDKN1A-interacting protein
- CDC37 (cell division cycle 37, HSP90 cochaperone): Hsp90 co-chaperone Cdc37
- EMD (emerin): Emerin
- G3BP1 (G3BP stress granule assembly factor 1): Ras GTPase-activating protein-binding protein 1
- HNRNPK (heterogeneous nuclear ribonucleoprotein K): Heterogeneous nuclear ribonucleoprotein K
- LMNB1 (lamin B1): Lamin-B1
- LSM2 (LSM2 homolog, U6 small nuclear RNA and mRNA degradation associated): U6 snRNA-associated Sm-like protein LSm2
- LSM8 (LSM8 homolog, U6 small nuclear RNA associated): U6 snRNA-associated Sm-like protein LSm8
- SAP130 (Sin3A associated protein 130): Histone deacetylase complex subunit SAP130
- SNRPD1 (small nuclear ribonucleoprotein D1 polypeptide): Small nuclear ribonucleoprotein Sm D1
- SSB (small RNA binding exonuclease protection factor La): Lupus La protein
- YWHAB (tyrosine 3-monooxygenase/tryptophan 5-monooxygenase activation protein beta): 14-3-3 protein beta/alpha
- YWHAE (tyrosine 3-monooxygenase/tryptophan 5-monooxygenase activation protein epsilon): 14-3-3 protein epsilon
- ZRANB2 (zinc finger RANBP2-type containing 2): Zinc finger Ran-binding domain-containing protein 2

Functions: nucleus; RNA processing; intracellular signal transduction
Disease: Emerin is involved in Emery-Dreifuss muscular dystrophy (EDMD).
